Pathway figure: A Schematic diagram of crosstalk between endoplasmic reticulum and mitochondria resulting from prion fibrils accumulation within the brain
Paper: p62-Keap1-NRF2-ARE Pathway: A Contentious Player for Selective Targeting of Autophagy, Oxidative Stress and Mitochondrial Dysfunction in Prion Diseases. Syed Zahid Ali Shah, et al. Front Mol Neurosci. 2018;11:310. PMC6180192, F2
Possible Homo sapiens genes, matched automatically to the figure's text: RYR1, RYR2, RYR3, FANCE, ELOVL6, ATP8A2

Caption: A Schematic diagram of crosstalk between endoplasmic reticulum and mitochondria resulting from prion fibrils accumulation within the brain. (A) Prion fibrils are accumulated in the endoplasmic reticulum (a major calcium storing organelle), and it activates ER stress. Dysregulated calcium will result in increased calcium flux in the lumen of the endoplasmic reticulum. Opening of the inositol receptors (IP3R) and ryanodine receptors (RyR) are located on the membrane of the endoplasmic reticulum as a result of dysregulated calcium levels. (B) Escape of calcium from the endoplasmic reticulum will result in the endoplasmic reticulum to mitochondria crosstalk, and unfolded protein response within the endoplasmic reticulum is triggered to restore the normal functions. (C) When the stress goes beyond the tolerable level, the reactive oxygen species (ROS) are produced within the mitochondria and the adenosine triphosphate (ATP) producing capacity is hampered. ROS will result in mitochondrial DNA mutation. Respiratory chain complex abnormalities will result in further production of ROS and decrease the ATP levels. Finally, the membrane dimerization and drop in membrane potential will result in the initiation of apoptosis and cell death.
